Regulon: VanR regulon
Organism: Marinomonas sp. MWYL1
Source: RegPrecise 3
Regulator type: Transcription factor
Regulation mode: repressor
Size: 3 genes in 2 operons
Method: comparative genomics reconstruction; positions are relative to the first gene's start codon
Biological process: Vanillate utilization
Effector: Vanillate
Regulator family: GntR/Others
Regulator locus tag: Mmwyl1_1295
Regulog: VanR - Oceanospirillales/Alteromonadales

Regulated operons:
- vanA-vanB. Sites: ATTGGATCCAAT at -161 (score 5.5); TATGCATCAAAT at -101 (score 3.7); AATGGATCCAAT at -92 (score 5.4); ATTGGATCCAAT at -40 (score 5.5). Genes: vanA (Mmwyl1_1296): Vanillate O-demethylase oxygenase subunit (EC 1.14.13.82); vanB (Mmwyl1_1297): Vanillate O-demethylase oxidoreductase (EC 1.14.13.-).
- vanR. Sites: ATTGGATCCAAT at -195 (score 5.5); ATTGGATCCATT at -143 (score 5.4); ATTTGATGCATA at -134 (score 3.7); ATTGGATCCAAT at -74 (score 5.5). Genes: vanR (Mmwyl1_1295): Transcriptional regulator for ferulate or vanillate catabolism, GntR family.
